Pathway figure: Proposed renal protection mechanisms of volatile anesthetics
Paper: Volatile Anesthetics and AKI: Risks, Mechanisms, and a Potential Therapeutic Window. Kyota Fukazawa, et al. J Am Soc Nephrol. 2014 May;25(5):884-892. PMC4005317, F3

Caption: Proposed renal protection mechanisms of volatile anesthetics. Volatile anesthetics interact with the plasma membrane lipid bilayer in renal tubular cells and induce phosphatidylserine externalization and TGF-β1 generation. Volatile anesthetics also increase the formation of caveolae/caveolin lipid rafts in the buoyant fractions of the renal tubular plasma membranes and facilitate caveolae sequestration of several cytoprotective signaling intermediates (e.g., SK-1, TGF-β1 receptors, and S1P). TGF-β1 generated by volatile anesthetics binds to the TGF-β1 receptor, leading to translocation of SMAD-3 to the nucleus to increase the expression of renal tubular CD73. Increased CD73 expression subsequently increases renal tubular adenosine generation. Activation of renal tubular and perhaps endothelial ARs increases SK-1 protein expression via induction of HIF-1α transcription factor. In addition, activation of A1 ARs increases renal tubular IL-11 synthesis via ERK-MAPK activation. Finally, IL-11 also induces SK-1 generation via the HIF-1α pathway. CD, cluster of differentiation; ERK-MAPK: extracellular signal–regulated kinase mitogen-activated protein kinase; Gi/o, inhibitory regulative G protein; IL-11R, IL-11 receptor; S1PR, S1P receptor.
